# Rv1984c (Carboxylesterase Culp1, P9WP43), Mycobacterium tuberculosis H37Rv

Lipid metabolism enzyme curated in SwissLipids (SLP:000001377). Curated reactions: 8.

- H2O + butanoate ester => aliphatic alcohol + H+ + butyrate [RHEA:47349]
- octanoate ester + H2O => aliphatic alcohol + H+ + octanoate [RHEA:47357]
- H2O + dodecanoate ester => H+ + aliphatic alcohol + dodecanoate [RHEA:47365]
- decanoate ester + H2O => decanoate + aliphatic alcohol + H+ [RHEA:47361]
- H2O + hexanoate ester => aliphatic alcohol + hexanoate + H+ [RHEA:47353]
- H2O + valerate ester => valerate + aliphatic alcohol + H+ [RHEA:48437]
- H2O + octanoylglycerol => octanoate + glycerol + H+ [RHEA:48501]
- H2O + tetradecanoate ester => tetradecanoate + H+ + aliphatic alcohol [RHEA:47389]